Organism: Homo sapiens
Source: UniProt tissue, tissue

Members (7):
CCKBR, FATE1, MUC17, MUC4, PTPRH, RAB20, RNF13

Category: Normal pancreas